Pathway: IMP biosynthesis via de novo pathway
Organism: Rickettsia typhi (strain ATCC VR-144 / Wilmington)

Class: Purine metabolism

Sub-pathway: 5-amino-1-(5-phospho-D-ribosyl)imidazole-4-carboxamide from 5-amino-1-(5-phospho-D-ribosyl)imidazole-4-carboxylate
Step 1 of 2: Phosphoribosylaminoimidazole-succinocarboxamide synthase, gene purC (RT0211), UniProt Q68XE9, EC 6.3.2.6
  5-amino-1-(5-phospho-D-ribosyl)imidazole-4-carboxylate + L-aspartate + ATP = (2S)-2-[5-amino-1-(5-phospho-beta-D-ribosyl)imidazole-4-carboxamido]succinate + ADP + phosphate + 2 H(+) [RHEA:22628]
  Evidence for the pathway: by sequence model
